Phenylpropanoid biosynthesis: steps and enzymes across species

Class: Aromatic compound metabolism. Curated in 44 organisms.

Members:
- Caffeic acid 3-O-methyltransferase (EC 2.1.1.68), 13 proteins: (E)-caffeate + S-adenosyl-L-methionine = (E)-ferulate + S-adenosyl-L-homocysteine + H(+)
- Caffeoyl-CoA O-methyltransferase (EC 2.1.1.104), 12 proteins: (E)-caffeoyl-CoA + S-adenosyl-L-methionine = (E)-feruloyl-CoA + S-adenosyl-L-homocysteine + H(+)
- Probable cinnamyl alcohol dehydrogenase (EC 1.1.1.195), 9 proteins: (E)-cinnamyl alcohol + NADP(+) = (E)-cinnamaldehyde + NADPH + H(+); (E)-coniferol + NADP(+) = (E)-coniferaldehyde + NADPH + H(+); (E)-sinapyl alcohol + NADP(+) = (E)-sinapaldehyde + NADPH + H(+); (E)-4-coumaroyl alcohol + NADP(+) = (E)-4-coumaraldehyde + NADPH + H(+); (E)-caffeyl alcohol + NADP(+) = (E)-caffeyl aldehyde + NADPH + H(+)
- Probable cinnamyl alcohol dehydrogenase 1 (EC 1.1.1.195), 6 proteins: (E)-cinnamyl alcohol + NADP(+) = (E)-cinnamaldehyde + NADPH + H(+); (E)-coniferol + NADP(+) = (E)-coniferaldehyde + NADPH + H(+); (E)-sinapyl alcohol + NADP(+) = (E)-sinapaldehyde + NADPH + H(+); (E)-4-coumaroyl alcohol + NADP(+) = (E)-4-coumaraldehyde + NADPH + H(+); (E)-caffeyl alcohol + NADP(+) = (E)-caffeyl aldehyde + NADPH + H(+)
- Caffeoyl-CoA O-methyltransferase 1 (EC 2.1.1.104), 5 proteins: (E)-caffeoyl-CoA + S-adenosyl-L-methionine = (E)-feruloyl-CoA + S-adenosyl-L-homocysteine + H(+)
- Probable cinnamyl alcohol dehydrogenase 2 (EC 1.1.1.195), 4 proteins: (E)-cinnamyl alcohol + NADP(+) = (E)-cinnamaldehyde + NADPH + H(+); (E)-coniferol + NADP(+) = (E)-coniferaldehyde + NADPH + H(+); (E)-sinapyl alcohol + NADP(+) = (E)-sinapaldehyde + NADPH + H(+); (E)-4-coumaroyl alcohol + NADP(+) = (E)-4-coumaraldehyde + NADPH + H(+); (E)-caffeyl alcohol + NADP(+) = (E)-caffeyl aldehyde + NADPH + H(+)
- Caffeoyl-CoA O-methyltransferase 2 (EC 2.1.1.104), 4 proteins: (E)-caffeoyl-CoA + S-adenosyl-L-methionine = (E)-feruloyl-CoA + S-adenosyl-L-homocysteine + H(+)
- Caffeic acid 3-O-methyltransferase 1 (EC 2.1.1.68), 3 proteins: (E)-caffeate + S-adenosyl-L-methionine = (E)-ferulate + S-adenosyl-L-homocysteine + H(+)
- Cinnamoyl-CoA reductase 1 (EC 1.2.1.44), 3 proteins: (E)-cinnamaldehyde + NADP(+) + CoA = (E)-cinnamoyl-CoA + NADPH + H(+)
- Eugenol synthase 1 (EC 1.1.1.318), 3 proteins: eugenol + a carboxylate + NADP(+) = a coniferyl ester + NADPH; eugenol + acetate + NADP(+) = (E)-coniferyl acetate + NADPH
- Pluviatolide synthase (EC 1.14.19.72), 2 proteins: (-)-matairesinol + reduced [NADPH--hemoprotein reductase] + O2 = (-)-pluviatolide + oxidized [NADPH--hemoprotein reductase] + 2 H2O + H(+)
- Vanillin synthase, chloroplastic (EC 4.1.2.65), 2 proteins: (E)-ferulate + H2O = vanillin + acetate; 4-O-beta-D-glucosyl-trans-ferulate + H2O = 4-O-beta-D-glucosyl-vanillin + acetate; (E)-ferulate + H2O = 3-hydroxy-3-(4-hydroxy-3-methoxyphenyl)propanoate; 3-hydroxy-3-(4-hydroxy-3-methoxyphenyl)propanoate = vanillin + acetate; 4-O-beta-D-glucosyl-trans-ferulate + H2O = 3-hydroxy-3-(4-O-beta-D-glucosyl-3-methoxyphenyl)propanoate; 3-hydroxy-3-(4-O-beta-D-glucosyl-3-methoxyphenyl)propanoate = 4-O-beta-D-glucosyl-vanillin + acetate
- Cinnamyl alcohol dehydrogenase 2 (EC 1.1.1.195), 2 proteins: (E)-cinnamyl alcohol + NADP(+) = (E)-cinnamaldehyde + NADPH + H(+); (E)-coniferol + NADP(+) = (E)-coniferaldehyde + NADPH + H(+); (E)-sinapyl alcohol + NADP(+) = (E)-sinapaldehyde + NADPH + H(+); (E)-4-coumaroyl alcohol + NADP(+) = (E)-4-coumaraldehyde + NADPH + H(+); (E)-caffeyl alcohol + NADP(+) = (E)-caffeyl aldehyde + NADPH + H(+)
- Probable cinnamyl alcohol dehydrogenase 6 (EC 1.1.1.195), 2 proteins: (E)-cinnamyl alcohol + NADP(+) = (E)-cinnamaldehyde + NADPH + H(+); (E)-coniferol + NADP(+) = (E)-coniferaldehyde + NADPH + H(+); (E)-sinapyl alcohol + NADP(+) = (E)-sinapaldehyde + NADPH + H(+); (E)-4-coumaroyl alcohol + NADP(+) = (E)-4-coumaraldehyde + NADPH + H(+); (E)-caffeyl alcohol + NADP(+) = (E)-caffeyl aldehyde + NADPH + H(+)
- Vanillin aminotransferase (EC 2.6.1.119), 2 proteins: vanillin + L-alanine = vanillylamine + pyruvate
- Caffeic acid 3-O-methyltransferase 2 (EC 2.1.1.68), 2 proteins: (E)-caffeate + S-adenosyl-L-methionine = (E)-ferulate + S-adenosyl-L-homocysteine + H(+)
- Isoeugenol synthase 1 (EC 1.1.1.319), 2 proteins: (E)-isoeugenol + acetate + NADP(+) = (E)-coniferyl acetate + NADPH
- Cinnamyl alcohol dehydrogenase 7 (EC 1.1.1.195), 2 proteins: (E)-cinnamyl alcohol + NADP(+) = (E)-cinnamaldehyde + NADPH + H(+)
- Probable cinnamyl alcohol dehydrogenase 9 (EC 1.1.1.195), 2 proteins: (E)-cinnamyl alcohol + NADP(+) = (E)-cinnamaldehyde + NADPH + H(+)
- Cinnamyl alcohol dehydrogenase 1 (EC 1.1.1.195), 2 proteins: (E)-cinnamyl alcohol + NADP(+) = (E)-cinnamaldehyde + NADPH + H(+); (E)-coniferol + NADP(+) = (E)-coniferaldehyde + NADPH + H(+); (E)-sinapyl alcohol + NADP(+) = (E)-sinapaldehyde + NADPH + H(+); (E)-4-coumaroyl alcohol + NADP(+) = (E)-4-coumaraldehyde + NADPH + H(+)
- Deoxypodophyllotoxin synthase (EC 1.14.20.8), 1 protein: (-)-yatein + 2-oxoglutarate + O2 = (-)-deoxypodophyllotoxin + succinate + CO2 + H2O
- Desmethyl-deoxy-podophyllotoxin synthase (EC 1.14.14.-), 1 protein: (-)-deoxypodophyllotoxin + reduced [NADPH--hemoprotein reductase] + O2 = (-)-4'-desmethyl-deoxypodophyllotoxin + formaldehyde + oxidized [NADPH--hemoprotein reductase] + H2O + H(+)
- Desmethylyatein synthase (EC 1.14.14.131), 1 protein: (-)-bursehernin + reduced [NADPH--hemoprotein reductase] + O2 = (-)-5'-demethylyatein + oxidized [NADPH--hemoprotein reductase] + H2O + H(+)
- Demethylepipodophyllotoxin synthase (EC 1.14.14.132), 1 protein: (-)-4'-desmethyl-deoxypodophyllotoxin + reduced [NADPH--hemoprotein reductase] + O2 = 4'-demethylepipodophyllotoxin + oxidized [NADPH--hemoprotein reductase] + H2O + H(+)
- Dirigent protein, 1 protein
- Desmethyl-yatein O-methyltransferase (EC 2.1.1.330), 1 protein: (-)-5'-demethylyatein + S-adenosyl-L-methionine = (-)-yatein + S-adenosyl-L-homocysteine + H(+)
- Pluviatolide O-methyltransferase (EC 2.1.1.323), 1 protein: (-)-pluviatolide + S-adenosyl-L-methionine = (-)-bursehernin + S-adenosyl-L-homocysteine + H(+)
- Bifunctional pinoresinol-lariciresinol reductase (EC 1.23.1.2, 1.23.1.1), 1 protein: (-)-secoisolariciresinol + NADP(+) = (+)-lariciresinol + NADPH + H(+); (+)-lariciresinol + NADP(+) = (+)-pinoresinol + NADPH + H(+)
- Secoisolariciresinol dehydrogenase (EC 1.1.1.331), 1 protein: (-)-secoisolariciresinol + 2 NAD(+) = (-)-matairesinol + 2 NADH + 2 H(+)
- 4-hydroxybenzaldehyde synthase, chloroplastic (EC 4.1.2.66), 1 protein: (E)-4-coumarate + H2O = 4-hydroxybenzaldehyde + acetate
- Trans-anol O-methyltransferase 1 (EC 2.1.1.279), 1 protein: (E)-anol + S-adenosyl-L-methionine = (E)-anethole + S-adenosyl-L-homocysteine + H(+); (E)-isoeugenol + S-adenosyl-L-methionine = (E)-isomethyleugenol + S-adenosyl-L-homocysteine + H(+)
- Putative caffeoyl-CoA O-methyltransferase At1g67980 (EC 2.1.1.104), 1 protein: (E)-caffeoyl-CoA + S-adenosyl-L-methionine = (E)-feruloyl-CoA + S-adenosyl-L-homocysteine + H(+)
- Probable caffeoyl-CoA O-methyltransferase At4g26220 (EC 2.1.1.104), 1 protein: (E)-caffeoyl-CoA + S-adenosyl-L-methionine = (E)-feruloyl-CoA + S-adenosyl-L-homocysteine + H(+)
- Cinnamyl alcohol dehydrogenase 3 (EC 1.1.1.195), 1 protein: (E)-cinnamyl alcohol + NADP(+) = (E)-cinnamaldehyde + NADPH + H(+); (E)-coniferol + NADP(+) = (E)-coniferaldehyde + NADPH + H(+); (E)-sinapyl alcohol + NADP(+) = (E)-sinapaldehyde + NADPH + H(+); (E)-4-coumaroyl alcohol + NADP(+) = (E)-4-coumaraldehyde + NADPH + H(+); (E)-caffeyl alcohol + NADP(+) = (E)-caffeyl aldehyde + NADPH + H(+)
- Cinnamyl alcohol dehydrogenase 4 (EC 1.1.1.195), 1 protein: (E)-cinnamyl alcohol + NADP(+) = (E)-cinnamaldehyde + NADPH + H(+); (E)-coniferol + NADP(+) = (E)-coniferaldehyde + NADPH + H(+); (E)-sinapyl alcohol + NADP(+) = (E)-sinapaldehyde + NADPH + H(+); (E)-4-coumaroyl alcohol + NADP(+) = (E)-4-coumaraldehyde + NADPH + H(+); (E)-caffeyl alcohol + NADP(+) = (E)-caffeyl aldehyde + NADPH + H(+)
- Cinnamyl alcohol dehydrogenase 5 (EC 1.1.1.195), 1 protein: (E)-cinnamyl alcohol + NADP(+) = (E)-cinnamaldehyde + NADPH + H(+); (E)-coniferol + NADP(+) = (E)-coniferaldehyde + NADPH + H(+); (E)-sinapyl alcohol + NADP(+) = (E)-sinapaldehyde + NADPH + H(+); (E)-4-coumaroyl alcohol + NADP(+) = (E)-4-coumaraldehyde + NADPH + H(+); (E)-caffeyl alcohol + NADP(+) = (E)-caffeyl aldehyde + NADPH + H(+)
- Cinnamyl alcohol dehydrogenase 8 (EC 1.1.1.195), 1 protein: (E)-cinnamyl alcohol + NADP(+) = (E)-cinnamaldehyde + NADPH + H(+)
- Cinnamoyl-CoA reductase 2 (EC 1.2.1.44), 1 protein: (E)-cinnamaldehyde + NADP(+) + CoA = (E)-cinnamoyl-CoA + NADPH + H(+)
- Cytochrome P450 84A1 (EC 1.14.-.-), 1 protein
- Tapetum-specific methyltransferase 1 (EC 2.1.1.-), 1 protein
- Cinnamyl alcohol dehydrogenase 1 (EC 1.1.1.195, 1.1.1.-), 1 protein: (E)-cinnamyl alcohol + NADP(+) = (E)-cinnamaldehyde + NADPH + H(+); (E)-coniferol + NADP(+) = (E)-coniferaldehyde + NADPH + H(+); (E)-sinapyl alcohol + NADP(+) = (E)-sinapaldehyde + NADPH + H(+); (E)-4-coumaroyl alcohol + NADP(+) = (E)-4-coumaraldehyde + NADPH + H(+); (E)-caffeyl alcohol + NADP(+) = (E)-caffeyl aldehyde + NADPH + H(+); vanillin + NADPH + H(+) = 4-hydroxy-3-methoxy-benzenemethanol + NADP(+)
- Cinnamoyl-CoA reductase CAD2 (EC 1.2.1.44), 1 protein: (E)-cinnamaldehyde + NADP(+) + CoA = (E)-cinnamoyl-CoA + NADPH + H(+); (E)-coniferaldehyde + NADP(+) + CoA = (E)-feruloyl-CoA + NADPH + H(+); (E)-4-coumaraldehyde + NADP(+) + CoA = (E)-4-coumaroyl-CoA + NADPH + H(+)
- Cinnamoyl-CoA reductase 1 (EC 1.2.1.44, 1.2.1.-), 1 protein: (E)-coniferaldehyde + NADP(+) + CoA = (E)-feruloyl-CoA + NADPH + H(+); (E)-4-coumaraldehyde + NADP(+) + CoA = (E)-4-coumaroyl-CoA + NADPH + H(+); (E)-sinapaldehyde + NADP(+) + CoA = (E)-sinapoyl-CoA + NADPH + H(+); (E)-cinnamaldehyde + NADP(+) + CoA = (E)-cinnamoyl-CoA + NADPH + H(+); (E)-caffeyl aldehyde + NADP(+) + CoA = (E)-caffeoyl-CoA + NADPH + H(+)
- Cinnamoyl-CoA reductase 2 (EC 1.2.1.44, 1.2.1.-), 1 protein: (E)-coniferaldehyde + NADP(+) + CoA = (E)-feruloyl-CoA + NADPH + H(+); (E)-4-coumaraldehyde + NADP(+) + CoA = (E)-4-coumaroyl-CoA + NADPH + H(+); (E)-sinapaldehyde + NADP(+) + CoA = (E)-sinapoyl-CoA + NADPH + H(+); (E)-cinnamaldehyde + NADP(+) + CoA = (E)-cinnamoyl-CoA + NADPH + H(+); (E)-caffeyl aldehyde + NADP(+) + CoA = (E)-caffeoyl-CoA + NADPH + H(+)
- Probable cinnamyl alcohol dehydrogenase 3 (EC 1.1.1.195), 1 protein: (E)-cinnamyl alcohol + NADP(+) = (E)-cinnamaldehyde + NADPH + H(+); (E)-coniferol + NADP(+) = (E)-coniferaldehyde + NADPH + H(+); (E)-sinapyl alcohol + NADP(+) = (E)-sinapaldehyde + NADPH + H(+); (E)-4-coumaroyl alcohol + NADP(+) = (E)-4-coumaraldehyde + NADPH + H(+); (E)-caffeyl alcohol + NADP(+) = (E)-caffeyl aldehyde + NADPH + H(+)
- Putative cinnamyl alcohol dehydrogenase 4 (EC 1.1.1.195), 1 protein: (E)-cinnamyl alcohol + NADP(+) = (E)-cinnamaldehyde + NADPH + H(+); (E)-coniferol + NADP(+) = (E)-coniferaldehyde + NADPH + H(+); (E)-sinapyl alcohol + NADP(+) = (E)-sinapaldehyde + NADPH + H(+); (E)-4-coumaroyl alcohol + NADP(+) = (E)-4-coumaraldehyde + NADPH + H(+); (E)-caffeyl alcohol + NADP(+) = (E)-caffeyl aldehyde + NADPH + H(+)
- Probable cinnamyl alcohol dehydrogenase 5 (EC 1.1.1.195), 1 protein: (E)-cinnamyl alcohol + NADP(+) = (E)-cinnamaldehyde + NADPH + H(+); (E)-coniferol + NADP(+) = (E)-coniferaldehyde + NADPH + H(+); (E)-sinapyl alcohol + NADP(+) = (E)-sinapaldehyde + NADPH + H(+); (E)-4-coumaroyl alcohol + NADP(+) = (E)-4-coumaraldehyde + NADPH + H(+); (E)-caffeyl alcohol + NADP(+) = (E)-caffeyl aldehyde + NADPH + H(+)
- Probable cinnamyl alcohol dehydrogenase 8A (EC 1.1.1.195), 1 protein: (E)-cinnamyl alcohol + NADP(+) = (E)-cinnamaldehyde + NADPH + H(+); (E)-coniferol + NADP(+) = (E)-coniferaldehyde + NADPH + H(+); (E)-sinapyl alcohol + NADP(+) = (E)-sinapaldehyde + NADPH + H(+); (E)-4-coumaroyl alcohol + NADP(+) = (E)-4-coumaraldehyde + NADPH + H(+); (E)-caffeyl alcohol + NADP(+) = (E)-caffeyl aldehyde + NADPH + H(+)
- Probable cinnamyl alcohol dehydrogenase 8B (EC 1.1.1.195), 1 protein: (E)-cinnamyl alcohol + NADP(+) = (E)-cinnamaldehyde + NADPH + H(+); (E)-coniferol + NADP(+) = (E)-coniferaldehyde + NADPH + H(+); (E)-sinapyl alcohol + NADP(+) = (E)-sinapaldehyde + NADPH + H(+); (E)-4-coumaroyl alcohol + NADP(+) = (E)-4-coumaraldehyde + NADPH + H(+); (E)-caffeyl alcohol + NADP(+) = (E)-caffeyl aldehyde + NADPH + H(+)
- Probable cinnamyl alcohol dehydrogenase 8C (EC 1.1.1.195), 1 protein: (E)-cinnamyl alcohol + NADP(+) = (E)-cinnamaldehyde + NADPH + H(+); (E)-coniferol + NADP(+) = (E)-coniferaldehyde + NADPH + H(+); (E)-sinapyl alcohol + NADP(+) = (E)-sinapaldehyde + NADPH + H(+); (E)-4-coumaroyl alcohol + NADP(+) = (E)-4-coumaraldehyde + NADPH + H(+); (E)-caffeyl alcohol + NADP(+) = (E)-caffeyl aldehyde + NADPH + H(+)
- Probable cinnamyl alcohol dehydrogenase 8D (EC 1.1.1.195), 1 protein: (E)-cinnamyl alcohol + NADP(+) = (E)-cinnamaldehyde + NADPH + H(+); (E)-coniferol + NADP(+) = (E)-coniferaldehyde + NADPH + H(+); (E)-sinapyl alcohol + NADP(+) = (E)-sinapaldehyde + NADPH + H(+); (E)-4-coumaroyl alcohol + NADP(+) = (E)-4-coumaraldehyde + NADPH + H(+); (E)-caffeyl alcohol + NADP(+) = (E)-caffeyl aldehyde + NADPH + H(+)
- Chavicol O-methyltransferase (EC 2.1.1.146), 1 protein: (E)-isoeugenol + S-adenosyl-L-methionine = (E)-isomethyleugenol + S-adenosyl-L-homocysteine + H(+)
- Eugenol O-methyltransferase (EC 2.1.1.146), 1 protein: (E)-isoeugenol + S-adenosyl-L-methionine = (E)-isomethyleugenol + S-adenosyl-L-homocysteine + H(+)
- Caffeoyl-CoA O-methyltransferase 3 (EC 2.1.1.104), 1 protein: (E)-caffeoyl-CoA + S-adenosyl-L-methionine = (E)-feruloyl-CoA + S-adenosyl-L-homocysteine + H(+)
- Caffeoyl-CoA O-methyltransferase 4 (EC 2.1.1.104), 1 protein: (E)-caffeoyl-CoA + S-adenosyl-L-methionine = (E)-feruloyl-CoA + S-adenosyl-L-homocysteine + H(+)
- Caffeoyl-CoA O-methyltransferase 5 (EC 2.1.1.104), 1 protein: (E)-caffeoyl-CoA + S-adenosyl-L-methionine = (E)-feruloyl-CoA + S-adenosyl-L-homocysteine + H(+)
- Caffeoyl-CoA O-methyltransferase 6 (EC 2.1.1.104), 1 protein: (E)-caffeoyl-CoA + S-adenosyl-L-methionine = (E)-feruloyl-CoA + S-adenosyl-L-homocysteine + H(+)
- Feruloyl-CoA thioesterase (EC 3.1.2.-), 1 protein
- Probable cinnamyl alcohol dehydrogenase 7/8 (EC 1.1.1.195), 1 protein: (E)-cinnamyl alcohol + NADP(+) = (E)-cinnamaldehyde + NADPH + H(+); (E)-coniferol + NADP(+) = (E)-coniferaldehyde + NADPH + H(+); (E)-sinapyl alcohol + NADP(+) = (E)-sinapaldehyde + NADPH + H(+); (E)-4-coumaroyl alcohol + NADP(+) = (E)-4-coumaraldehyde + NADPH + H(+); (E)-caffeyl alcohol + NADP(+) = (E)-caffeyl aldehyde + NADPH + H(+)
- Caffeic acid 3-O-methyltransferase (EC 2.1.1.68, 2.1.1.175), 1 protein: (E)-caffeate + S-adenosyl-L-methionine = (E)-ferulate + S-adenosyl-L-homocysteine + H(+); tricetin + 2 S-adenosyl-L-methionine = 3',5'-di-O-methyltricetin + 2 S-adenosyl-L-homocysteine + 2 H(+); luteolin + S-adenosyl-L-methionine = chrysoeriol + S-adenosyl-L-homocysteine + H(+); tricetin + S-adenosyl-L-methionine = 3'-O-methyltricetin + S-adenosyl-L-homocysteine + H(+)
- Caffeoyl-CoA O-methyltransferase 1 (EC 2.1.1.104, 2.1.1.-), 1 protein: (E)-caffeoyl-CoA + S-adenosyl-L-methionine = (E)-feruloyl-CoA + S-adenosyl-L-homocysteine + H(+); (E)-5-hydroxyferuloyl-CoA + S-adenosyl-L-methionine = (E)-sinapoyl-CoA + S-adenosyl-L-homocysteine + H(+)
- Caffeoyl-CoA O-methyltransferase 2 (EC 2.1.1.104, 2.1.1.-), 1 protein: (E)-caffeoyl-CoA + S-adenosyl-L-methionine = (E)-feruloyl-CoA + S-adenosyl-L-homocysteine + H(+); (E)-5-hydroxyferuloyl-CoA + S-adenosyl-L-methionine = (E)-sinapoyl-CoA + S-adenosyl-L-homocysteine + H(+)
- Caffeoyl-CoA O-methyltransferase 3 (EC 2.1.1.104, 2.1.1.-), 1 protein: (E)-caffeoyl-CoA + S-adenosyl-L-methionine = (E)-feruloyl-CoA + S-adenosyl-L-homocysteine + H(+); (E)-5-hydroxyferuloyl-CoA + S-adenosyl-L-methionine = (E)-sinapoyl-CoA + S-adenosyl-L-homocysteine + H(+)
- Coniferyl alcohol acyltransferase (EC 2.3.1.-, 2.3.1.224), 1 protein: (E)-coniferol + acetyl-CoA = (E)-coniferyl acetate + CoA; (E)-cinnamyl alcohol + acetyl-CoA = (E)-cinnamyl acetate + CoA; (2E)-geraniol + acetyl-CoA = (2E)-geranyl acetate + CoA; octan-1-ol + acetyl-CoA = octyl acetate + CoA; (E)-sinapyl alcohol + acetyl-CoA = (E)-sinapoyl actetate + CoA
- Probable caffeoyl-CoA O-methyltransferase (EC 2.1.1.104), 1 protein: (E)-caffeoyl-CoA + S-adenosyl-L-methionine = (E)-feruloyl-CoA + S-adenosyl-L-homocysteine + H(+)
- Caffeic acid 3-O-methyltransferase 3 (EC 2.1.1.68), 1 protein: (E)-caffeate + S-adenosyl-L-methionine = (E)-ferulate + S-adenosyl-L-homocysteine + H(+)
- Eugenol synthase 2 (EC 1.1.1.318), 1 protein: eugenol + a carboxylate + NADP(+) = a coniferyl ester + NADPH; eugenol + acetate + NADP(+) = (E)-coniferyl acetate + NADPH
- Resveratrol 4'-O-methyltransferase (EC 2.1.1.399, 2.1.1.279), 1 protein: trans-resveratrol + S-adenosyl-L-methionine = 4'-O-methyl-trans-resveratrol + S-adenosyl-L-homocysteine + H(+); isorhapontigenin + S-adenosyl-L-methionine = 4'-O-methylisorhapontigenin + S-adenosyl-L-homocysteine + H(+); piceatannol + S-adenosyl-L-methionine = rhapontigenin + S-adenosyl-L-homocysteine + H(+); (E)-anol + S-adenosyl-L-methionine = (E)-anethole + S-adenosyl-L-homocysteine + H(+); (2S)-naringenin + S-adenosyl-L-methionine = (2S)-naringenin 4'-methyl ether + S-adenosyl-L-homocysteine + H(+)
